MNXR176656: RXN-13281.c

Reaction: Alkanes + carbon monoxide(1+) = a long-chain fatty aldehyde
Not balanced or not checked.
Compounds:
- Alkanes (MNXM491185; seedM:cpd22334), CH3*, charge 0, SMILES [*]C([H])([H])[H]
- carbon monoxide(1+) (MNXM726638; chebi:58072), CHO, charge 1, SMILES [H]C#[O+]
- a long-chain fatty aldehyde (MNXM726973; metacycM:Long-Chain-Aldehydes), C13H25O*, charge 0, SMILES [*]CCCCCCCCCCCCC=O
EC numbers: 4.1.99.-

The same reaction in each source database:
- ModelSEED rxn23538 (RXN-13281.c): Long-Chain-Aldehydes = CO + Alkanes
- ModelSEED rxn23539 (RXN-13281.v): Long-Chain-Aldehydes = CO + Alkanes
